MNXR197216: reaction in the MetaNetX namespace

Reaction: Curcumin + H(+) + NADPH = dihydrocurcumin + NADP(+)
Mass and charge balanced.
Compounds:
- Curcumin (MNXM1363623; keggC:C10443), C21H20O6, charge 0, SMILES COC1=C(O)C=CC(/C=C/C(=O)/C=C(O)/C=C/C2=CC(OC)=C(O)C=C2)=C1
- H(+) (MNXM1; mnx:PROTON), H, charge 1, SMILES [H+]
- NADPH (MNXM738702; chebi:57783), C21H26N7O17P3, charge -4, SMILES NC(=O)C1=CN([C@@H]2O[C@H](COP(=O)([O-])OP(=O)([O-])OC[C@H]3O[C@@H](N4C=NC5=C4N=CN=C5N)[C@H](OP(=O)([O-])[O-])[C@@H]3O)[C@@H](O)[C@H]2O)C=CC1
- dihydrocurcumin (MNXM1371001; metacycM:CPD-13314), C21H22O6, charge 0, SMILES COC1=CC(CCC(=O)/C=C(O)/C=C/C2=CC(OC)=C(O)C=C2)=CC=C1O
- NADP(+) (MNXM5; chebi:58349), C21H25N7O17P3, charge -3, SMILES NC(=O)C1=CC=C[N+]([C@@H]2O[C@H](COP(=O)([O-])OP(=O)([O-])OC[C@H]3O[C@@H](N4C=NC5=C4N=CN=C5N)[C@H](OP(=O)([O-])[O-])[C@@H]3O)[C@@H](O)[C@H]2O)=C1

The same reaction in each source database:
- MetaCyc RXN0-6676: curcumin + NADPH + H+ => dihydrocurcumin + NADP+
